Regulog: PreQ1 - Clostridiaceae
Species: Clostridiaceae
Database: RegPrecise 3
Biological process: Queuosine biosynthesis
Effector: Pre-queuosine1
Regulator family: RF00522
Regulator type: RNA regulatory element
Genomes: Clostridium beijerincki NCIMB 8052 (6 genes); Clostridium perfringens ATCC 13124 (3 genes); Clostridium tetani E88 (1 genes); Clostridium acetobutylicum ATCC 824 (7 genes); Clostridium difficile 630 (2 genes); Clostridium sp. OhILAs (1 genes); Clostridium phytofermentans ISDg (1 genes); Clostridium novyi NT (6 genes); Clostridium cellulolyticum H10 (1 genes); Clostridium scindens ATCC 35704 (1 genes); Clostridium bolteae ATCC BAA-613 (1 genes); Clostridium botulinum A str. ATCC 3502 (7 genes); Clostridium kluyveri DSM 555 (4 genes); Clostridium butyricum 5521 (1 genes); Clostridium nexile DSM 1787 (4 genes); Clostridium hiranonis DSM 13275 (2 genes); Clostridium sp. L2-50 (4 genes)

Regulated gene orthologs, most conserved first:
- queT (Substrate-specific component QueT (COG4708) of predicted queuosine-regulated ECF transporter): 14 of 17 genomes (Cbei_0741, CPF_1749, CTC02339, CAC2413, Clos_0047, null, NT01CX_0338, Ccel_1404, CLOSCI_01962, CLOBOL_02330, CBO3177, CKL_0425, CBY_1903, CLONEX_03575)
- queC (Queuosine Biosynthesis QueC ATPase): 6 of 17 genomes (Cbei_2541, CAC3627, NT01CX_2386, CBO1557, CKL_0424, CLOL250_00657)
- queD (Queuosine biosynthesis QueD, PTPS-I): 5 of 17 genomes (Cbei_2538, CAC3624, NT01CX_2384, CBO1554, CLOL250_00654)
- queE (Queuosine Biosynthesis QueE Radical SAM): 5 of 17 genomes (Cbei_2539, CAC3625, NT01CX_2385, CBO1555, CLOL250_00655)
- folE (GTP cyclohydrolase I (EC 3.5.4.16) type 1): 4 of 17 genomes (Cbei_2540, CAC3626, CBO1556, CLOL250_00656)
- iunH (preQ1-regulated inosine-uridine nucleoside hydrolase (EC 3.2.2.1)): 4 of 17 genomes (CPF_2260, CD1682, CLONEX_00551, CLOHIR_00398)
- qrtT (Substrate-specific component STY3230 of queuosine-regulated ECF transporter): 4 of 17 genomes (CPF_2259, CD1683, CLONEX_00552, CLOHIR_00399)
- COG1924 (Activator of 2-hydroxyglutaryl-CoA dehydratase (HSP70-class ATPase domain)): 4 of 17 genomes (CAC3622, NT01CX_2382, CBO1552, CKL_0422)
- COG1775 (Benzoyl-CoA reductase/2-hydroxyglutaryl-CoA dehydratase subunit, BcrC/BadD/HgdB): 4 of 17 genomes (CAC3623, NT01CX_2383, CBO1553, CKL_0423)
- queF (NADPH dependent preQ0 reductase): 1 of 17 genomes (Cbei_2542)
